Relations of Homo sapiens CDK18 in Comparative Toxicogenomics Database, through Pathway Commons
Gene-to-gene relations here were derived automatically, often by joining two papers through a shared chemical. They need not mean that one gene acts on the other.

CDK18 is affected by 17beta-estradiol [PMID 31614463]; 2,2',5,5'-tetrachlorobiphenyl [PMID 36804509]; Arsenic [PMID 32525701]; CGP 52608 [PMID 28238834]; FR900359 [PMID 37730182]; N-methyl-4-phenylpyridinium [PMID 24810058]; acrylamide [PMID 32763439]; afimoxifene [PMID 16849584]; amosite asbestos [PMID 29626692]; aristolochic acid A [PMID 33212167]; benzo[a]pyrene [PMID 21632981, 27901495]; caffeine [PMID 35688186]; cisplatin [PMID 27392435]; crocidolite asbestos [PMID 29626692]; cyclosporin A [PMID 20106945]; dicrotophos [PMID 28302478]; dioxygen [PMID 17914565]; doxorubicin [PMID 29803840]; gold molecular entity [PMID 34973136]; paracetamol [PMID 29067470, 33387578]; silicon dioxide [PMID 19073995, 25895662, 34973136]; sodium arsenite [PMID 12377979]; sulforaphane [PMID 31838189]; sunitinib [PMID 31533062].
CDK18 is in a complex with RORA.